Curated chemical-gene interactions, Comparative Toxicogenomics Database
Organism: organism not stated

The compound affects the expression of:
- PLAUR, SERPINE1 (PMID 21788198)

The compound results in decreased expression of:
- CCL2 (PMID 21788198)

Compound: dazomet (MeSH C012864)
